Reaction: glycolate + Oxidized rubredoxin + H2O = O2 + Reduced rubredoxin + Carboxylic acid
Not balanced or not checked.

The same reaction in each source database:
- ModelSEED: O2 + Carboxylic acid + Reduced rubredoxin = H2O + Oxidized rubredoxin + omega-Hydroxy fatty acid

Names: Fatty acid,reduced rubredoxin:oxygen oxidoreductase (omega-hydroxylating); Fatty acid,reduced rubredoxin:oxygen oxidoreductase(omega-hydroxylating); R01347; alkane 1-monooxygenase
EC numbers: 1.14.15.3 (alkane 1-monooxygenase)
Source identifiers: ModelSEED rxn14197
MetaNetX MNXR137880
